Ribosome-releasing factor 2, mitochondrial (gene GFM2, UniProt Q969S9, HMDBP08370, locus 5q13); also called EF-G2mt, Elongation factor G 2, mitochondrial, Elongation factor G2, RRF2mt, hEFG2, mEF-G 2

Organism: Homo sapiens
EC: 3.6.5.-
Location: Mitochondrion
General function: Involved in GTPase activity
Specific function: Mitochondrial GTPase that mediates the disassembly of ribosomes from messenger RNA at the termination of mitochondrial protein biosynthesis. Acts in collaboration with MRRF. GTP hydrolysis follows the ribosome disassembly and probably occurs on the ribosome large subunit. Not involved in protein elongation and does not promote the GTP-dependent translocation of the nascent protein chain from the A-site to the P-site of the ribosome
Domains: GTP_EFTU (PF00009), GTP_EFTU_D2 (PF03144), EFG_C (PF00679), EFG_IV (PF03764)

Associated metabolites:
Guanosine triphosphate; Guanosine diphosphate; Phosphate; Water

Gene Ontology:
Function: pyrophosphatase activity; gtpase activity; gtp binding; guanyl ribonucleotide binding; guanyl nucleotide binding; nucleoside-triphosphatase activity; purine nucleotide binding; binding; hydrolase activity, acting on acid anhydrides, in phosphorus-containing anhydrides; hydrolase activity, acting on acid anhydrides; hydrolase activity; catalytic activity; nucleotide binding

References:
PMID 14702039, PMID 15489334, PMID 11735030, PMID 19716793